# Tnfsf9
Organism: Mus musculus
Protein name: Tumor necrosis factor ligand superfamily member 9

Ligands in cell-cell communication lists:
1. Traf2 (TNF receptor-associated factor 2): listed by Baccin 2020, OmniPath ligrecextra; most lists have ligand and receptor the other way round; membrane ligand; curators' verdict: irrelevant; PMID 16713569, 9607925
2. Tnfrsf9 (Tumor necrosis factor receptor superfamily member 9): listed by Baccin 2020; most lists have ligand and receptor the other way round; membrane ligand; curators' verdict: correct; PMID 28789924